# neurofibromin 1
KEGG ortholog K08052
Symbol: NF1

[Pathways]
  EGFR tyrosine kinase inhibitor resistance (map01521)
  MAPK signaling pathway (map04010)
  Ras signaling pathway (map04014)

[Diseases]
  Noonan syndrome and related disorders (H00523)
  Neurofibromatosis type 1 (H01437)
  Malignant paraganglioma (H01510)
  Watson syndrome (H02188)
  Neurofibromatosis-Noonan syndrome (H02189)
  Myelodysplastic/myeloproliferative neoplasms (H02410)
  Juvenile myelomonocytic leukemia (H02541)

[Genes in model organisms]
  Homo sapiens (human): NF1
  Mus musculus (house mouse): Nf1
  Drosophila melanogaster (fruit fly): Nf1
  Rattus norvegicus (rat): Nf1
  Danio rerio (zebrafish): nf1a, nf1b

[Cross-references]
  GO: 0005096

[References]
  Wallace MR et al. Type 1 neurofibromatosis gene: identification of a large transcript disrupted in three NF1 patients. Science 249:181-6 (1990) PMID:2134734
  Trovo-Marqui AB and Tajara EH. Neurofibromin: a general outlook. Clin Genet 70:1-13 (2006) doi:10.1111/j.1399-0004.2006.00639.x
